# POU6F1 (POU class 6 homeobox 1)

Organism: Homo sapiens
Source: CollecTRI2
Regulator class: DNA-binding transcription factor
Content: signed links from curated resources and from text mining of abstracts (ExTRI2); counts in brackets are statements of an increase or a decrease

Activated targets (6):
- GGH (gamma-glutamyl hydrolase): ExTRI2 (2 up, 0 down); PMID 15141147
- CCL2 (C-C motif chemokine ligand 2): ExTRI2 (2 up, 0 down); PMID 36076599
- IL2 (interleukin 2): ExTRI2; PMID 10022889
- POU1F1 (POU class 1 homeobox 1): ExTRI2 (4 up, 0 down); PMID 17933456
- TMEM59 (transmembrane protein 59): ExTRI2; PMID 21955788
- PRL (prolactin): ExTRI2 (9 up, 0 down); PMID 17933456, 12972181, 15141147

Repressed targets (1):
- HIF1A (hypoxia inducible factor 1 subunit alpha): ExTRI2; PMID 35504868

Targets with no sign in the literature, given a positive sign by the database's default rules (5):
- CSN1S1 (casein alpha s1): ExTRI2; PMID 24142689
- ENO1 (enolase 1): ExTRI2; PMID 35504868
- LPAR2 (lysophosphatidic acid receptor 2): ExTRI2; PMID 20134265
- PDK1 (pyruvate dehydrogenase kinase 1): ExTRI2; PMID 35504868
- PRKCB (protein kinase C beta): ExTRI2; PMID 35504868
